glycine, serine and threonine metabolism|phenylalanine, tyrosine and tryptophan biosynthesis in Clostridium acetobutylicum ATCC 824
Subsystem of OptFlux repository model iCAC490, a genome-scale metabolic model of Clostridium acetobutylicum ATCC 824. It holds 1 reaction and 1 gene.

reaction | equation | compartment | EC | gene rule | PMID
L-serine hydro-lyase [adding 1-C-(indol-3-yl)glycerol 3-phosphate | L-Serine + Indoleglycerol phosphate -> H2O + L-Tryptophan + 0.02 H+ + D-Glyceraldehyde 3-phosphate | cytoplasm | 4.2.1.20 | Unassigned | -